Modulation of drug metabolic activity by PPP and p53 regulators
Modulation of the pentose phosphate pathway alters phase I metabolism of testosterone and dextromethorphan in HepG2 cells. Wen-jing Xiao, et al. Acta Pharmacol Sin. 2015 Feb;36(2):259-267. PMC4326794, F4

Modulation of drug metabolic activity by PPP and p53 regulators. Activation of p53 by NSC 66811 and inhibition of G6PD by 6-AN decreased both the PPP flux and drug metabolic rates, whereas inhibition of p53 by cyclic PFT-α and stimulation of the PPP by menadione have the opposite effect. Furthermore, TAp73 increased the PPP flux and directed glucose to the production of NADPH by stimulating G6PD. HK, hexokinase; G-6-P, glucose-6-phosphate; G6PD, glucose-6-phosphate dehydrogenase; TAp73, a structural homologue of the pre-eminent p53; Mena, menadione; 6-AN, 6-aminonicotinamide; cyclic PFT-α, cyclic pifithrin-α hydrobromide; DME, drug metabolizing enzyme; Ru5P, ribulose-5-phosphate.
